Organism: Homo sapiens
Modification: phosphorylation

Substrates and sites (the sources may list a subunit or partner of the modifying enzyme):
1. AMBRA1: Ser465 [PhosphoSite]; Ser635 [PhosphoSite]
2. ATG101: Ser11 [PhosphoSite]; Ser203 [PhosphoSite]
3. ATG13: Ser355 [PhosphoSite]; Ser389 [PhosphoSite]
4. ATG14: Ser29 [PhosphoSite, REACH, RLIMS-P, SIGNOR, Sparser; PMID 27938392, 29313410, 29371398, 30397185, 31554253]
5. ATG16L1: Ser278 [PhosphoSite]
6. ATG4B: Ser316 [PhosphoSite, REACH, SIGNOR, Sparser; PMID 28821708, 29233870, 29312531, 31878323]
7. ATG9A: Ser14 [PhosphoSite, REACH, SIGNOR; PMID 27934868]; Ser761 [PhosphoSite, SIGNOR; PMID 25266655]
8. BECN1: Ser15 [PhosphoSite, REACH, Sparser; PMID 23685627, 24191236, 24370004, 24834848, 24848530, 25026281, 25026296, 25373623, 25484070, 25545884, 25891078, 25982797, 26008601, 26108642, 26390974, 26546165, 26921696, 28238651, 28301741, 29233870, 29233871, 29371398, 29734735, 29867359, 30292171, 31307584, 31634675, 31781334, 32033142, 32518187, 32681102, 32974004, 34204202, 35053316]; Ser30 [PhosphoSite, REACH, RLIMS-P, Sparser; PMID 29313410, 29371398, 30767700, 31191364, 31208283, 32516305, 34204202, 35053316]; Ser96 [PhosphoSite, REACH; PMID 28238651, 30397185]; Ser279 [PhosphoSite]; Ser337 [PhosphoSite]
9. BNIP3L: Ser35 [PhosphoSite, REACH; PMID 34654847]
10. CDC37: Ser339 [PhosphoSite, RLIMS-P, Sparser; PMID 28073914, 29343704]
11. DENND3: Ser472 [PhosphoSite, Reactome, SIGNOR; PMID 25925668]; Ser490 [PhosphoSite, Reactome, SIGNOR; PMID 25925668]
12. ENO1: Ser115 [PhosphoSite, SIGNOR; PMID 27153534]; Ser282 [PhosphoSite, SIGNOR; PMID 27153534]
13. FBP1: Ser63 [PhosphoSite, SIGNOR; PMID 27153534]; Ser88 [PhosphoSite, SIGNOR; PMID 27153534]
14. FLCN: Ser406 [PhosphoSite]; Ser537 [PhosphoSite]; Ser542 [PhosphoSite]
15. FLII: Ser64 [PhosphoSite, REACH; PMID 33330501]
16. FUNDC1: Ser17 [PhosphoSite, REACH, Reactome, SIGNOR, Sparser; PMID 25810907, 25818167, 25858070, 27021519, 27757847, 29233870, 29370689, 29951054, 30951392, 31050206, 32478067, 32587855, 32630319, 32766245, 34276422, 24671035]
17. HK1: Ser124 [PhosphoSite, SIGNOR; PMID 27153534]; Ser364 [PhosphoSite, SIGNOR; PMID 27153534]
18. MAD1L1: Ser546 [PhosphoSite, REACH; PMID 31291454]
19. NR3C2: Ser843 [PhosphoSite, REACH; PMID 30021155]
20. PFKM: Ser74 [PhosphoSite, SIGNOR; PMID 27153534]; Ser762 [PhosphoSite, SIGNOR; PMID 27153534]
21. PIK3C3: Ser249 [PhosphoSite, REACH, Sparser; PMID 26826398, 29057166, 30767700, 33200929]
22. PRKN: Ser108 [PhosphoSite, REACH, SIGNOR, Sparser; PMID 33827825]
23. RB1CC1: Ser943 [PhosphoSite]; Ser986 [PhosphoSite]; Ser1323 [PhosphoSite]
24. RIPK1: Ser262 [PhosphoSite]; Ser291 [PhosphoSite]; Ser296 [PhosphoSite]; Ser320 [PhosphoSite]; Ser333 [PhosphoSite]; Ser335 [PhosphoSite]; Thr337 [PhosphoSite]; Ser345 [PhosphoSite]; Ser346 [PhosphoSite]; Ser357 [PhosphoSite, REACH; PMID 32944633]; Ser389 [PhosphoSite]
25. RPTOR: Ser792 [PhosphoSite, REACH, RLIMS-P, SIGNOR; PMID 21460630, 25761126]; Ser855 [PhosphoSite]; Ser859 [PhosphoSite, REACH; PMID 21460630]; Ser863 [PhosphoSite]; Ser877 [PhosphoSite]
26. SDCBP: Ser6 [PhosphoSite]; Ser60 [PhosphoSite]
27. SEC16A: Ser846 [PhosphoSite]
28. SEC23A: Ser207 [PhosphoSite, REACH, RLIMS-P, Sparser; PMID 28486929, 31595159, 33511128]; Thr405 [PhosphoSite, REACH, Sparser; PMID 28486929, 31595159, 33511128]
29. SEC23B: Ser186 [PhosphoSite, REACH, SIGNOR, Sparser; PMID 30596474, 31595159]
30. SESN2: Ser73 [PhosphoSite, Sparser; PMID 32854424, 33425907]; Ser254 [PhosphoSite, Sparser; PMID 32854424, 33425907]
31. SMCR8: Ser400 [PhosphoSite]; Ser492 [PhosphoSite]; Ser562 [PhosphoSite]; Thr666 [PhosphoSite]
32. SQSTM1: Ser403 [REACH, RLIMS-P, SIGNOR, Sparser; PMID 25040165, 25723488, 26101267, 26117325, 27187479, 27404485, 30332964, 32272761]
33. STING1: Ser366 [PhosphoSite, REACH, SIGNOR, Sparser; PMID 24119841, 24929887, 25254379, 25800355, 25815785, 26867174, 28176788, 29312299, 30332964, 30989105, 32581130, 33133062, 34078874, 34099821]
34. YAP1: Ser227 [PhosphoSite, REACH, SIGNOR; PMID 34345207]

Enzyme: ULK1
Protein name: Serine/threonine-protein kinase ULK1